MMP23A (matrix metallopeptidase 23A (pseudogene))
Signalling relations curated in SPIKE. Organism: Homo sapiens.

Member of: MMPs (family)